Pathway figure: JAK/STAT: Why choose a classical or an alternative pathway when you can have both?
Paper: JAK/STAT: Why choose a classical or an alternative pathway when you can have both?. Léna Puigdevall, et al. J Cell Mol Med. 2022 Apr;26(7):1865-1875. PMC8980962, F2
Possible Homo sapiens genes, matched automatically to the figure's text: STAT3, TYK2, STAT2, STAT4, JAK2, IL23R, JAK1
Possible Mus musculus genes, matched automatically to the figure's text: Stat3, Il10rb, Tyk2, Stat2, Stat4, Jak2, Jak1

Caption: Receptors that signal through a phosphotyrosine‐independent pathway. (A) hIL‐22R, (B) hIFN‐λ‐R, (C) mIL‐23R, (D) hG‐CSFR and (E) hIFNAR signal through a classical JAK‐STAT signalling pathway as well as an alternative pathway. This alternative pathway is independent of tyrosines of the receptor. Graphs are not to scale
